iJN678: Others
Organism: Synechocystis sp. PCC 6803
7 reactions and 2 genes.

1. Beta-Aminopropion aldehyde NAD+ oxidoreductase
   Beta-Aminopropion aldehyde + H2O + NAD+ -> Beta-Alanine + 2 H+ + NADH  (cytosol)
   Genes: slr0091

2. Lacaldehyde reductase (S-propane-1,2-diol forming), EC 1.1.1.77
   H+ + L-Lactaldehyde + NADH <-> (S)-Propane-1,2-diol + NAD+  (cytosol)
   Genes: slr0091

3. L-glutamate 5-semialdehyde dehydratase (spontaneous)
   L-Glutamate 5-semialdehyde -> 1-Pyrroline-5-carboxylate + H2O + H+  (cytosol)

4. Cystathionine b-lyase, EC 4.4.1.8
   L-Cystathionine + H2O -> L-Homocysteine + Ammonium + Pyruvate  (cytosol)

5. 2-Oxo-4-methyl-3-carboxypentanoate decarboxylation, EC 1.1.1.85
   3-Carboxy-4-methyl-2-oxopentanoate + H+ -> 4-Methyl-2-oxopentanoate + CO2  (cytosol)

6. Glycolaldehyde dehydrogenase, EC 1.2.1.21
   Glycolaldehyde + H2O + NAD+ -> Glycolate + 2 H+ + NADH  (cytosol)
   Genes: slr0091

7. Ferredoxin thioredoxin reductase, EC 1.8.7.2
   2 Reduced ferredoxin + 2 H+ + Oxidized thioredoxin -> 2 Oxidized ferredoxin + Reduced thioredoxin  (cytosol)
   Genes: ftrC